PUM3 (pumilio RNA binding family member 3)
Homo sapiens, PhosphoSitePlus regulatory sites

Protein type: Endoplasmic reticulum; Nucleolus; RNA-binding
UniProt: Q15397

Modified sites with a known effect (1):
- Y259 phosphorylation: SAIVEYAyNDKAILE | function: protein stabilization; ubiquitination; intracellular localization | process: carcinogenesis, induced; cell growth, induced | note: inhibits ubiquitination | PMID 34407138
